EC 2.1.1.354: [histone H3]-lysine(4) N-trimethyltransferase

Reaction catalysed:
- L-lysyl(4)-[histone H3] + 3 S-adenosyl-L-methionine = N(6),N(6),N(6)-trimethyl-L-lysyl(4)-[histone H3] + 3 S-adenosyl-L-homocysteine + 3 H(+)
Comments:
- This entry describes several enzymes that successively methylate the L-lysine(4) residue of histone H3 (H3K4), ultimately generating a trimethylated form.
- These modifications influence the binding of chromatin-associated proteins.
- In most cases the trimethylation of this position is associated with gene activation.
- EC 2.1.1.364 describes enzymes that can catalyze only monomethylation of this substrate (the first sub-reaction of this entry).
- Formerly EC 2.1.1.43.
Class: Transferases (EC 2.-.-.-) > Transferring one-carbon groups (EC 2.1.-.-) > Methyltransferases (EC 2.1.1.-)
Rhea reactions: L-lysyl(4)-[histone H3] + 3 S-adenosyl-L-methionine = N(6),N(6),N(6)-trimethyl-L-lysyl(4)-[histone H3] + 3 S-adenosyl-L-homocysteine + 3 H(+) (RHEA:60260)

Swiss-Prot proteins (49 in 31 organisms):
- Arabidopsis thaliana (Mouse-ear cress): ASHH1 (Q84WW6), ATX1 (Q9C5X4), ATXR3 (O23372), ATXR7 (F4K1J4)
- Aspergillus fumigatus (strain ATCC MYA-4609 / CBS 101355 / FGSC A1100 / Af293) (Neosartorya fumigata): set1 (Q4WNH8)
- Aspergillus nidulans (strain FGSC A4 / ATCC 38163 / CBS 112.46 / NRRL 194 / M139) (Emericella nidulans): set1 (Q5B0Y5)
- Aspergillus oryzae (strain ATCC 42149 / RIB 40) (Yellow koji mold): set1 (Q2UMH3)
- Bos taurus (Bovine): SMYD2 (Q0P585)
- Caenorhabditis elegans: set-2 (Q18221)
- Candida albicans (strain SC5314 / ATCC MYA-2876) (Yeast): SET1 (Q5ABG1)
- Candida glabrata (strain ATCC 2001 / BCRC 20586 / JCM 3761 / NBRC 0622 / NRRL Y-65 / CBS 138) (Yeast) (Nakaseomyces glabratus): SET1 (Q6FKB1)
- Chaetomium globosum (strain ATCC 6205 / CBS 148.51 / DSM 1962 / NBRC 6347 / NRRL 1970) (Soil fungus): SET1 (Q2GWF3)
- Coccidioides immitis (strain RS) (Valley fever fungus): SET1 (Q1DR06)
- Cryptococcus deneoformans (strain B-3501A) (Cryptococcus neoformans var. neoformans serotype D): SET1 (P0CO27)
- Cryptococcus deneoformans (strain JEC21 / ATCC MYA-565) (Cryptococcus neoformans var. neoformans serotype D): SET1 (P0CO26)
- Danio rerio (Zebrafish) (Brachydanio rerio): prdm9 (Q6P2A1), setd1ba (Q1LY77), smyd2a (Q5BJI7), smyd2b (Q5RGL7)
- Debaryomyces hansenii (strain ATCC 36239 / CBS 767 / BCRC 21394 / JCM 1990 / NBRC 0083 / IGC 2968) (Yeast) (Torulaspora hansenii): SET1 (Q6BKL7)
- Dictyostelium discoideum (Social amoeba): set1 (Q54HS3)
- Drosophila melanogaster (Fruit fly): ash1 (Q9VW15), Set1 (Q5LJZ2), trr (Q8IRW8)
- Eremothecium gossypii (strain ATCC 10895 / CBS 109.51 / FGSC 9923 / NRRL Y-1056) (Yeast) (Ashbya gossypii): SET1 (Q75D88)
- Gallus gallus (Chicken): SETD1B (Q5F3P8), SMYD2 (E1C5V0)
- Gibberella zeae (strain ATCC MYA-4620 / CBS 123657 / FGSC 9075 / NRRL 31084 / PH-1) (Wheat head blight fungus) (Fusarium graminearum): SET1 (Q4I5R3)
- Homo sapiens (Human): PRDM9 (Q9NQV7), SMYD1 (Q8NB12), SMYD2 (Q9NRG4), SMYD3 (Q9H7B4)
- Kluyveromyces lactis (strain ATCC 8585 / CBS 2359 / DSM 70799 / NBRC 1267 / NRRL Y-1140 / WM37) (Yeast) (Candida sphaerica): SET1 (Q6CIT4)
- Mus musculus (Mouse): Prdm9 (Q96EQ9), Smyd1 (P97443), Smyd2 (Q8R5A0), Smyd3 (Q9CWR2)
- Mycosarcoma maydis (Corn smut fungus) (Ustilago maydis): SET1 (Q4PB36)
- Neurospora crassa (strain ATCC 24698 / 74-OR23-1A / CBS 708.71 / DSM 1257 / FGSC 987): set-1 (Q8X0S9)
- Rattus norvegicus (Rat): Prdm9 (P0C6Y7), Smyd2 (Q7M6Z3)
- Saccharomyces cerevisiae (strain ATCC 204508 / S288c) (Baker's yeast): SET1 (P38827)
- Schizosaccharomyces pombe (strain 972 / ATCC 24843) (Fission yeast): set1 (Q9Y7R4)
- Sus scrofa (Pig): SMYD2 (C3RZA1)
- Xenopus laevis (African clawed frog): setd1b (Q66J90), smyd2-a (Q7ZXV5), smyd2-b (Q6GN68)
- Xenopus tropicalis (Western clawed frog) (Silurana tropicalis): setd1b (Q08D57)
- Yarrowia lipolytica (strain CLIB 122 / E 150) (Yeast) (Candida lipolytica): SET1 (Q6CEK8)
